A biochemical reaction

## Equation
NADPH + 2 Ferricytochrome b5 <=> NADP+ + 2 Ferrocytochrome b5

## Compounds
NADPH (C00005, C21H30N7O17P3)
NADP+ (C00006, C21H29N7O17P3)
Ferricytochrome b5 (C00996)
Ferrocytochrome b5 (C00999)

## Substrate-product pairs
NADPH / NADP+ (RC00001)

Name of this reaction: NADPH:ferricytochrome-b5 oxidoreductase
KEGG reaction R08539

## Enzymes
NADPH---hemoprotein reductase (EC 1.6.2.4)
